MNXR172600: 6,7-dimethyl-8-ribityllumazine synthase

Reaction: Lumazine synthase (MNXM1100040) + 6,7-dimethyl-8-(1-D-ribityl)lumazine (MNXM1364402) = Enzyme-ligand complex (MNXM162296)
Not balanced or not checked.
Compounds:
- Lumazine synthase (MNXM1100040; sabiorkM:30644)
- 6,7-dimethyl-8-(1-D-ribityl)lumazine (MNXM1364402; chebi:58201), C13H17N4O6, charge -1, SMILES CC1=C(C)N(C[C@H](O)[C@H](O)[C@H](O)CO)C2=NC(=O)[N-]C(=O)C2=N1
- Enzyme-ligand complex (MNXM162296; sabiorkM:29030)
EC numbers: 2.5.1.78 (6,7-dimethyl-8-ribityllumazine synthase)

The same reaction in each source database:
- SABIO-RK 14774: 6,7-Dimethyl-8-(1-D-ribityl)lumazine + Lumazine synthase = Enzyme-ligand complex
